SEED subsystem: Benzoate transport and degradation cluster

Functional roles, each with the reactions it catalyses.

Methylglutaconyl-CoA hydratase (EC 4.2.1.18)
  HMG-CoA <=> H2O + 3-Methylglutaconyl-CoA (rxn01504)
Shikimate kinase I (EC 2.7.1.71)
  ATP + Shikimate <=> ADP + H+ + 3-phosphoshikimate (rxn01739)
Shikimate kinase II (EC 2.7.1.71)
  ATP + Shikimate <=> ADP + H+ + 3-phosphoshikimate (rxn01739)

Class: Metabolism of Aromatic Compounds